Caption: miR-26a pathway in the initiation of HASMC hypertrophy. Up-regulation of miR-26a by stretching of HASMCs or enforced expression of mir-26a suppresses GSK-3β protein expression that triggers global cellular protein synthesis. As a result, smooth muscle hypertrophic marker proteins (α-actin, SM22, and MHC) are up-regulated, which, in turn, initiates hypertrophy.
Paper: Mechanical Stretch Up-regulates MicroRNA-26a and Induces Human Airway Smooth Muscle Hypertrophy by Suppressing Glycogen Synthase Kinase-3β. Junaith S. Mohamed, et al. J Biol Chem. 2010 Sep 17;285(38):29336-29347. PMC2937966, F10
Pathway figure: miR-26a pathway in the initiation of HASMC hypertrophy
